Ligand: [3H]HU-243
Type: synthetic organic

Targets:
1. CB1 receptor [Cnr1] (agonist, full agonist; pKd 10.4; rat; PMID 1317925)
2. CB2 receptor [CNR2] (agonist, full agonist; pKd 10.2; human; PMID 7498464)